Curated chemical-gene interactions, Comparative Toxicogenomics Database
Organism: organism not stated

The compound binds to protein:
- HTR1A (PMID 22029386)

The compound results in increased activity of protein:
- HTR1A (PMID 2533336)

Interactions in context:
- the compound binds to and results in decreased activity of HTR1A protein (PMID 22265196)
- the compound binds to and results in increased activity of HTR1A protein (PMID 10640309, 10669905, 11070179)
- Carvedilol inhibits the reaction [the compound binds to HTR1A protein] (PMID 2462161)
- Nebivolol inhibits the reaction [the compound binds to HTR1A protein] (PMID 2462161)
- Pindolol inhibits the reaction [the compound binds to HTR1A protein] (PMID 2462161)
- Propranolol inhibits the reaction [the compound binds to HTR1A protein] (PMID 2462161)
- the compound binds to and results in increased activity of HTR7 protein (PMID 18570192)

Compound: 8-Hydroxy-2-(di-n-propylamino)tetralin (MeSH D017371)
